Curated chemical-gene interactions, Comparative Toxicogenomics Database
Organism: Pseudacris regilla

The compound results in increased expression of mRNA:
- MMP9, PCNA, THRA (PMID 16678281)

The compound results in decreased expression of mRNA:
- PCNA (PMID 16678281)

Interactions in context:
- the compound inhibits the reaction [Triiodothyronine results in increased expression of MMP9 mRNA] (PMID 16678281)
- the compound promotes the reaction [Triiodothyronine results in decreased expression of PCNA mRNA] (PMID 16678281)
- the compound promotes the reaction [Triiodothyronine results in increased expression of PCNA mRNA] (PMID 16678281)
- the compound promotes the reaction [Triiodothyronine results in increased expression of THRA mRNA] (PMID 16678281)

Compound: tetrabromobisphenol A (MeSH C020806)
